1,6-anhydro-N-acetylmuramate degradation in Shewanella sp. (strain W3-18-1)

Class: Amino-sugar metabolism

Member: Anhydro-N-acetylmuramic acid kinase, gene anmK (Sputw3181_3038), UniProt A1RMG0, EC 2.7.1.170
  1,6-anhydro-N-acetyl-beta-muramate + ATP + H2O = N-acetyl-D-muramate 6-phosphate + ADP + H(+) [RHEA:24952]
  Function: Catalyzes the specific phosphorylation of 1,6-anhydro-N-acetylmuramic acid (anhMurNAc) with the simultaneous cleavage of the 1,6-anhydro ring, generating MurNAc-6-P. Is required for the utilization of anhMurNAc either imported from the medium or derived from its own cell wall murein, and thus plays a role in cell wall recycling.
  Evidence for the pathway: by sequence model
